L-serine biosynthesis in Chromobacterium violaceum (strain ATCC 12472 / DSM 30191 / JCM 1249 / CCUG 213 / NBRC 12614 / NCIMB 9131 / NCTC 9757 / MK)

Class: Amino-acid biosynthesis

Sub-pathway: L-serine from 3-phospho-D-glycerate
Step 2 of 3: Phosphoserine aminotransferase, gene serC (CV_2301), UniProt Q7NVP1, EC 2.6.1.52
  O-phospho-L-serine + 2-oxoglutarate = 3-phosphooxypyruvate + L-glutamate [RHEA:14329]
  4-(phosphooxy)-L-threonine + 2-oxoglutarate = (R)-3-hydroxy-2-oxo-4-phosphooxybutanoate + L-glutamate [RHEA:16573]
  Cofactors: pyridoxal 5'-phosphate
  Location: Cytoplasm
  Function: Catalyzes the reversible conversion of 3-phosphohydroxypyruvate to phosphoserine and of 3-hydroxy-2-oxo-4-phosphonooxybutanoate to phosphohydroxythreonine.
  Evidence for the pathway: by sequence model
